Possible Homo sapiens genes, matched automatically to the figure's text: ABCB10, FECH, PPOX, CPOX, SLC25A38, ABCB6, ALAD, HMBS, UROS, UROD

Caption: Heme biosynthesis. Schematic representation of the heme biosynthetic pathway. Heme synthesis starts with the condensation of Succynil-CoA and glycine to form ALA. ALA is then transported through the two mitochondrial membranes in the cytosol where it is converted to CPgenIII through a series of enzymatic reactions. Briefly, the aminolevulinate dehydratase (ALAD) catalyzes the condensation of two molecules of ALA to form one molecule of the monopyrrole porphobilinogen. Then, the hydroxymethylbilane synthase (HMBS) catalyzes the head-to-tail synthesis of four porphobilinogen molecules to form the linear tetrapyrrole hydroxymethylbilane which is converted to uroporphyrinogen III by uroporphyrinogen synthase (UROS). The last cytoplasmic step, the synthesis of CPgenIII, is catalyzed by uroporphyrinogen decarboxylase (UROD). CPOX is a homodimer weakly associated with the outside of the inner mitochondrial membrane and it converts CPgenIII to protoporphyrinogen IX. The following oxidation of protoporphyrinogen IX to PPIX is catalyzed by PPOX, located on the outer surface of the inner mitochondrial membrane. Finally, ferrous iron is incorporated into PPIX to form heme in the mitochondrial matrix, a reaction catalyzed by FECH. In hematopoietic tissue, iron is imported into mitochondria by MFRN1. FECH is localized in the inner mitochondrial membrane in association to MFRN1 and ABCB10. SLC25A38 and ABCB10 have been proposed as mitochondrial ALA exporters on the inner mitochondrial membrane. The ALA transporter located on the outer mitochondrial membrane has not been identified yet. ABCB6 has been proposed as a putative mitochondrial CPgenIII importer. However, this role is still controversial. Finally, several data suggest that FLVCR1b is a mitochondrial heme exporter.
Paper: Heme and erythropoieis: more than a structural role. Deborah Chiabrando, et al. Haematologica. 2014 Jun;99(6):973-983. PMC4040894, F2
Pathway figure: Heme biosynthesis
